Organism: Clostridium botulinum (strain Alaska E43 / Type E3)

Sub-pathway: GMP from XMP (L-Gln route)
Step 1 of 1: GMP synthase [glutamine-hydrolyzing], gene guaA (CLH_0377), UniProt B2UZ05, EC 6.3.5.2
  XMP + L-glutamine + ATP + H2O = GMP + L-glutamate + AMP + diphosphate + 2 H(+) [RHEA:11680]
  Function: Catalyzes the synthesis of GMP from XMP.
  Evidence for the pathway: by sequence model

Pathway: GMP biosynthesis (purine metabolism) in Clostridium botulinum (strain Alaska E43 / Type E3).
